EC 4.2.2.n1: peptidoglycan lytic exotransglycosylase

Other names: exomuramidase; murein lyase F
Class: Lyases (EC 4.-.-.-) > Carbon-oxygen lyases (EC 4.2.-.-) > Acting on polysaccharides (EC 4.2.2.-)
Reaction catalysed:
- Exolytic cleavage of the (1->4)-beta-glycosidic linkage between N-acetylmuramic acid (MurNAc) and N-acetylglucosamine (GlcNAc) residues in peptidoglycan, from either the reducing or the non-reducing ends of the peptidoglycan chains, with concomitant formation of a 1,6-anhydrobond in the MurNAc residue

Swiss-Prot proteins (204 in 140 organisms):
- Actinobacillus pleuropneumoniae serotype 3 (strain JL03): mltC (B0BSH0), mltF (B0BQV5)
- Actinobacillus pleuropneumoniae serotype 5b (strain L20): mltC (A3N339), mltF (A3N214)
- Actinobacillus pleuropneumoniae serotype 7 (strain AP76): mltC (B3GYW8), mltF (B3GYE5)
- Actinobacillus succinogenes (strain ATCC 55618 / DSM 22257 / CCUG 43843 / 130Z): mltC (A6VLS0), mltF (A6VMD7)
- Aeromonas hydrophila subsp. hydrophila (strain ATCC 7966 / DSM 30187 / BCRC 13018 / CCUG 14551 / JCM 1027 / KCTC 2358 / NCIMB 9240 / NCTC 8049): mltF (A0KJ50)
- Aeromonas salmonicida (strain A449): mltF (A4SNZ5)
- Alcanivorax borkumensis (strain ATCC 700651 / DSM 11573 / NCIMB 13689 / SK2): mltF (Q0VRG6)
- Aliivibrio fischeri (strain ATCC 700601 / ES114) (Vibrio fischeri): mltF (Q5E750)
- Alkalilimnicola ehrlichii (strain ATCC BAA-1101 / DSM 17681 / MLHE-1): mltF1 (Q0A9W6), mltF2 (Q0A9T8)
- Alteromonas mediterranea (strain DSM 17117 / CIP 110805 / LMG 28347 / Deep ecotype): mltF (B4RVK5)
- Bacillus phage SPbeta (Bacillus phage SPBc2) (Bacteriophage SP-beta): yomI (O64046)
- Bacillus subtilis (strain 168): cwlQ (O31608)
- Buchnera aphidicola subsp. Acyrthosiphon pisum (strain APS) (Acyrthosiphon pisum symbiotic bacterium): mltA (P57531), mltE (P57352)
- Buchnera aphidicola subsp. Baizongia pistaciae (strain Bp): mltE (Q89AM2)
- Buchnera aphidicola subsp. Schizaphis graminum (strain Sg): mltA (Q8K9A7)
- Cellvibrio japonicus (strain Ueda107) (Pseudomonas fluorescens subsp. cellulosa): mltF (B3PLH7)
- Chromohalobacter israelensis (strain ATCC BAA-138 / DSM 3043 / CIP 106854 / NCIMB 13768 / 1H11) (Chromohalobacter salexigens): mltF (Q1QZB1)
- Citrobacter koseri (strain ATCC BAA-895 / CDC 4225-83 / SGSC4696): mltC (A8API2), mltF (A8AD27)
- Colwellia psychrerythraea (strain 34H / ATCC BAA-681) (Vibrio psychroerythus): mltF (Q47XX8)
- Cronobacter sakazakii (strain ATCC BAA-894) (Enterobacter sakazakii): mltC (A7MLX9), mltF (A7MGZ5)
- Desulfosudis oleivorans (strain DSM 6200 / JCM 39069 / Hxd3) (Desulfococcus oleovorans): mltF (A8ZWR8)
- Ectopseudomonas mendocina (strain ymp) (Pseudomonas mendocina): mltF (A4XXV1)
- Edwardsiella ictaluri (strain 93-146): mltC (C5BCE9)
- Enterobacter cloacae: slt (P39433)
- Enterobacter sp. (strain 638): mltC (A4WEA0), mltF (A4WDC7)
- Enterobacteria phage PRD1 (Bacteriophage PRD1): VII (P27380)
- Erwinia tasmaniensis (strain DSM 17950 / CFBP 7177 / CIP 109463 / NCPPB 4357 / Et1/99): mltF (B2VEB4)
- Escherichia coli (strain 55989 / EAEC): mltC (B7LFM1)
- Escherichia coli (strain ATCC 8739 / DSM 1576 / NBRC 3972 / NCIMB 8545 / WDCM 00012 / Crooks): mltC (B1ISK6), mltF (B1IVR9)
- Escherichia coli (strain K12 / DH10B): mltC (B1XFC3), mltF (B1XB33)
- Escherichia coli (strain K12 / MC4100 / BW2952): mltC (C5A0N2)
- Escherichia coli (strain K12): mltA (P0A935), mltB (P41052), mltC (P0C066), mltD (P0AEZ7), mltF (P0AGC5), slt (P0AGC3)
- Escherichia coli (strain SE11): mltC (B6I7A0)
- Escherichia coli (strain SMS-3-5 / SECEC): mltC (B1LDH3), mltF (B1LP71)
- Escherichia coli (strain UTI89 / UPEC): mltC (Q1R762), mltF (Q1R8H6)
- Escherichia coli O111:H-: mltF (B3Y154)
- Escherichia coli O127:H6 (strain E2348/69 / EPEC): mltC (B7UI10)
- Escherichia coli O139:H28 (strain E24377A / ETEC): mltC (A7ZR89), mltF (A7ZQ01)
- Escherichia coli O157:H7: mltA (P0A936), mltC (Q8XCS6), mltF (Q8XA45), slt (P0AGC4)
- Escherichia coli O157:H7 (strain EC4115 / EHEC): mltC (B5YQG2)
- Escherichia coli O17:K52:H18 (strain UMN026 / ExPEC): mltC (B7N7L9)
- Escherichia coli O1:K1 / APEC: mltC (A1AFE9), mltF (A1AE89)
- Escherichia coli O45:K1 (strain S88 / ExPEC): mltC (B7MN10)
- Escherichia coli O6:H1 (strain CFT073 / ATCC 700928 / UPEC): mltC (P0C067), mltD (P0AEZ8), mltF (Q8FF25)
- Escherichia coli O6:K15:H31 (strain 536 / UPEC): mltC (Q0TDN8), mltF (Q0TET0)
- Escherichia coli O7:K1 (strain IAI39 / ExPEC): mltC (B7NI32)
- Escherichia coli O8 (strain IAI1): mltC (B7LYZ3)
- Escherichia coli O81 (strain ED1a): mltC (B7MZB8)
- Escherichia coli O9:H4 (strain HS): mltC (A8A4A6), mltF (A8A366)
- Escherichia fergusonii (strain ATCC 35469 / DSM 13698 / CCUG 18766 / IAM 14443 / JCM 21226 / LMG 7866 / NBRC 102419 / NCTC 12128 / CDC 0568-73): mltC (B7LPT3)
- Escherichia phage T5 (Enterobacteria phage T5): D18-19 (Q6QGE7)
- Escherichia phage T7 (Bacteriophage T7): 16 (P03726)
- Glaesserella parasuis serovar 5 (strain SH0165) (Haemophilus parasuis): mltC (B8F6F0)
- Haemophilus ducreyi (strain 35000HP / ATCC 700724): mltC (Q7VKB7), mltF (Q7VN03)
- Haemophilus influenzae (strain 86-028NP): mltC (Q4QMD8), mltF (Q4QNV4)
- Haemophilus influenzae (strain ATCC 51907 / DSM 11121 / KW20 / Rd): mltC (P44049), mltF (P44587), slt (P44888)
- Haemophilus influenzae (strain PittEE): mltC (A5UDW4), mltF (A5UAQ3)
- Haemophilus influenzae (strain PittGG): mltC (A5UHR5), mltF (A5UG36)
- Hahella chejuensis (strain KCTC 2396): mltF (Q2SK06)
- Histophilus somni (strain 129Pt) (Haemophilus somnus): mltC (Q0I513), mltF (Q0I361)
- Histophilus somni (strain 2336) (Haemophilus somnus): mltC (B0UWE6), mltF (B0UUK3)
- Idiomarina loihiensis (strain ATCC BAA-735 / DSM 15497 / L2-TR): mltF (Q5QWY4)
- Klebsiella pneumoniae subsp. pneumoniae (strain ATCC 700721 / MGH 78578): mltC (A6TDX1), mltF (A6TCH2)
- Klebsiella variicola (strain 342) (Klebsiella pneumoniae): mltC (B5XU88)
- Magnetococcus marinus (strain ATCC BAA-1437 / JCM 17883 / MC-1): mltF (A0L862)
- Mannheimia succiniciproducens (strain KCTC 0769BP / MBEL55E): mltC (Q65VT8), mltF (Q65RJ5)
- Maricaulis maris (strain MCS10) (Caulobacter maris): mltF (Q0AQY9)
- Marinobacter nauticus (strain ATCC 700491 / DSM 11845 / VT8) (Marinobacter aquaeolei): mltF (A1U3J1)
- Methylobacillus flagellatus (strain ATCC 51484 / DSM 6875 / VKM B-1610 / KT): mltF (Q1H288)
- Nitrosospira multiformis (strain ATCC 25196 / NCIMB 11849 / C 71): mltF (Q2Y6L9)
- Pasteurella multocida (strain Pm70): mltC (Q9CLB8), mltF (Q9CPJ2)
- Pectobacterium atrosepticum (strain SCRI 1043 / ATCC BAA-672) (Erwinia carotovora subsp. atroseptica): mltC (Q6D8K0), mltF (Q6D237)
- Photobacterium profundum (strain SS9): mltF (Q6LU25)
- Photorhabdus laumondii subsp. laumondii (strain DSM 15139 / CIP 105565 / TT01) (Photorhabdus luminescens subsp. laumondii): mltC (Q7N7I2)
- Pseudoalteromonas translucida (strain TAC 125): mltF (Q3IHZ1)
- Pseudomonas aeruginosa (strain ATCC 15692 / DSM 22644 / CIP 104116 / JCM 14847 / LMG 12228 / 1C / PRS 101 / PAO1): mltF (Q9HXN1)
- Pseudomonas aeruginosa (strain UCBPP-PA14): mltF (Q02RN8)
- Pseudomonas entomophila (strain DSM 28517 / CCUG 61470 / CECT 7985 / L48): mltF (Q1I5L3)
- Pseudomonas fluorescens (strain ATCC BAA-477 / NRRL B-23932 / Pf-5): mltF (Q4KHS7)
- Pseudomonas fluorescens (strain Pf0-1): mltF (Q3KHL5)
- Pseudomonas paraeruginosa (strain DSM 24068 / PA7) (Pseudomonas aeruginosa (strain PA7)): mltF (A6V102)
- Pseudomonas phage phiKZ: PHIKZ144 (Q8SD18)
- Pseudomonas putida (strain ATCC 47054 / DSM 6125 / CFBP 8728 / NCIMB 11950 / KT2440): mltF (Q88P17)
- Pseudomonas putida (strain ATCC 700007 / DSM 6899 / JCM 31910 / BCRC 17059 / LMG 24140 / F1): mltF (A5VZC8)
- Pseudomonas putida (strain GB-1): mltF (B0KRE9)
- Pseudomonas putida (strain W619): mltF (B1JDH3)
- Pseudomonas savastanoi pv. phaseolicola (strain 1448A / Race 6) (Pseudomonas syringae pv. phaseolicola (strain 1448A / Race 6)): mltF (Q48LX4)
- Pseudomonas syringae pv. syringae (strain B728a): mltF (Q4ZX03)
- Pseudomonas syringae pv. tomato (strain ATCC BAA-871 / DC3000): mltF (Q886W7)
- Saccharophagus degradans (strain 2-40 / ATCC 43961 / DSM 17024): mltF (Q21KP0)
- Salmonella arizonae (strain ATCC BAA-731 / CDC346-86 / RSK2980): mltC (A9MQR3), mltF (A9MGY7)
- Salmonella choleraesuis (strain SC-B67): mltC (Q57K03), mltF (Q57LE4)
- Salmonella paratyphi A (strain ATCC 9150 / SARB42): mltC (Q5PMM0), mltF (Q5PIH0)
- Salmonella paratyphi B (strain ATCC BAA-1250 / SPB7): mltC (A9N4R0), mltF (A9N1U5)
- Salmonella typhi: mltC (Q8Z3T9), mltF (Q8Z4L5)
- Salmonella typhimurium (strain LT2 / SGSC1412 / ATCC 700720): mltC (Q8ZM39), mltF (Q8ZN28), slt (P39434)
- Serratia proteamaculans (strain 568): mltC (A8GJ50), mltF (A8GI11)
- Shewanella amazonensis (strain ATCC BAA-1098 / SB2B): mltF (A1S850)
- Shewanella baltica (strain OS155 / ATCC BAA-1091): mltF (A3D6V0)
- Shewanella baltica (strain OS185): mltF (A6WQN7)
- Shewanella baltica (strain OS195): mltF (A9KWW4)
- Shewanella denitrificans (strain OS217 / ATCC BAA-1090 / DSM 15013): mltF (Q12PR8)
- Shewanella frigidimarina (strain NCIMB 400): mltF (Q085S2)
- Shewanella halifaxensis (strain HAW-EB4): mltF (B0TLJ6)
- Shewanella loihica (strain ATCC BAA-1088 / PV-4): mltF (A3QCH2)
- Shewanella oneidensis (strain ATCC 700550 / JCM 31522 / CIP 106686 / LMG 19005 / NCIMB 14063 / MR-1): mltF (Q8EC56)
- Shewanella pealeana (strain ATCC 700345 / ANG-SQ1): mltF (A8H256)
- Shewanella putrefaciens (strain CN-32 / ATCC BAA-453): mltF (A4Y8T1)
- Shewanella sediminis (strain HAW-EB3): mltF (A8FY01)
- Shewanella sp. (strain ANA-3): mltF (A0KUK5)
- Shewanella sp. (strain MR-4): mltF (Q0HKV0)
- Shewanella sp. (strain MR-7): mltF (Q0HX48)
- Shewanella sp. (strain W3-18-1): mltF (A1RHR2)
- Shewanella woodyi (strain ATCC 51908 / MS32): mltF (B1KLC4)
- Shigella boydii serotype 18 (strain CDC 3083-94 / BS512): mltC (B2U178), mltF (B2TXX1)
- Shigella boydii serotype 4 (strain Sb227): mltC (Q31WM5), mltF (Q31XS9)
- Shigella dysenteriae serotype 1 (strain Sd197): mltC (Q32C32), mltF (Q32D14)
- Shigella flexneri: mltC (Q83Q83), mltF (P0AGC6)
- Shigella flexneri serotype 5b (strain 8401): mltC (Q0T0S4), mltF (Q0T1W2)
- Shigella sonnei (strain Ss046): mltC (Q3YXF0), mltF (Q3YYZ7)
- Sodalis glossinidius (strain morsitans): mltC (Q2NRB3), mltF (Q2NS21)
- Stutzerimonas stutzeri (strain A1501) (Pseudomonas stutzeri): mltF (A4VP14)
- Sulfurimonas denitrificans (strain ATCC 33889 / DSM 1251) (Thiomicrospira denitrificans (strain ATCC 33889 / DSM 1251)): mltF (Q30PQ0)
- Thiobacillus denitrificans (strain ATCC 25259 / T1): mltF (Q3SJH8)
- Vibrio campbellii (strain ATCC BAA-1116): mltF (A7MSG2)
- Vibrio cholerae serotype O1 (strain ATCC 39315 / El Tor Inaba N16961): mltA (Q9KPQ4), mltF (Q9KTN5)
- Vibrio cholerae serotype O1 (strain ATCC 39541 / Classical Ogawa 395 / O395): mltF (A5F353)
- Vibrio parahaemolyticus serotype O3:K6 (strain RIMD 2210633): mltF (Q87RW1)
- Vibrio vulnificus (strain CMCP6): mltF (Q8DF80)
- Vibrio vulnificus (strain YJ016): mltF (Q7MN72)
- Yersinia enterocolitica serotype O:8 / biotype 1B (strain NCTC 13174 / 8081): mltC (A1JPV7), mltF (A1JKM2)
- Yersinia pestis: mltC (Q8ZHE6), mltF (Q74SQ6)
- Yersinia pestis (strain Pestoides F): mltC (A4TI58), mltF (A4TMX8)
- Yersinia pestis bv. Antiqua (strain Angola): mltC (A9R6R2), mltF (A9R413)
- Yersinia pestis bv. Antiqua (strain Antiqua): mltC (Q1CB94), mltF (Q1C5E6)
- Yersinia pestis bv. Antiqua (strain Nepal516): mltC (Q1CEV1), mltF (Q1CKD3)
- Yersinia pseudotuberculosis serotype I (strain IP32953): mltC (Q666M2), mltF (Q667W0)
- Yersinia pseudotuberculosis serotype IB (strain PB1/+): mltC (B2K0V2), mltF (B2KA37)
- Yersinia pseudotuberculosis serotype O:1b (strain IP 31758): mltC (A7FEX3), mltF (A7FFU9)
- Yersinia pseudotuberculosis serotype O:3 (strain YPIII): mltF (B1JRW4)
